Ortholog: dihydroorotate dehydrogenase (fumarate)
KEGG ortholog K00226
Symbol: pyrD
EC: 1.3.98.1

Reactions catalysed
(S)-Dihydroorotate + Fumarate <=> Orotate + Succinate (R01867)

Pathways
Pyrimidine metabolism (map00240)
Metabolic pathways (map01100)
Biosynthesis of cofactors (map01240)

Modules
De novo pyrimidine biosynthesis, glutamine (+ PRPP) => UMP (M00051)

Functional classification
Enzymes > 1. Oxidoreductases > 1.3  Acting on the CH-CH group of donors > 1.3.98  With other, known, physiological acceptors > 1.3.98.1  dihydroorotate dehydrogenase (fumarate)

Genes in model organisms
Saccharomyces cerevisiae (budding yeast): URA1
Synechocystis sp. PCC 6803: sll0744

Cross-references
COG: COG0167
GO: 0052888

References
Norager S et al. Lactococcus lactis dihydroorotate dehydrogenase A mutants reveal important facets of the enzymatic function. J Biol Chem 278:28812-22 (2003) doi:10.1074/jbc.M303767200
Zameitat E et al. Dihydroorotate dehydrogenase from Saccharomyces cerevisiae: spectroscopic investigations with the recombinant enzyme throw light on catalytic properties and metabolism of fumarate analogues. FEMS Yeast Res 7:897-904 (2007) doi:10.1111/j.1567-1364.2007.00275.x
